inulin degradation locus of Lactiplantibacillus plantarum QS7T (PUL0679)

Experimentally studied polysaccharide utilization locus (dbCAN-PUL).
Substrate: inulin
Direction: degradation
Organism: Lactiplantibacillus plantarum QS7T
Genome: JAHNZS010000043.1, 498-9566
Loci: KRR22_13610-KRR22_13640
Evidence: RNA-seq, thin layer chromatography, growth assay
PMID: 34980384
CAZyme families: GH32

Genes in order:

KRR22_13610, 1-2529 (-): transcription factor, DBD-SUPERFAMILY + 0038753
KRR22_13615, 2763-3197 (+): PTS fructose transporter subunit IIA
KRR22_13620, 3213-3707 (+): PTS sugar transporter subunit IIB
KRR22_13625, 3741-4589 (+): transporter, TC 4.A.6.1.24
KRR22_13630, 4592-5437 (+): transporter, TC 4.A.6.1.17
KRR22_13635, 5474-5803 (+): signal transduction protein, HTH_AraC
KRR22_13640, 5995-9069 (+): CAZyme, GH32